SLC4A10
Type: protein
Organism: Homo sapiens
Identifier: Q6U841
Protein name: Sodium-driven chloride bicarbonate exchanger

Targets:
SLC4A10 up-regulates the quantity of hydrogencarbonate (small molecule) by relocalization. PMID 23056253, PMID 26136660
SLC4A10 down-regulates the quantity of chloride (small molecule) by relocalization. PMID 23056253